Pathways of metabolite action as nutrients, structural components, and signaling molecules
The Emerging Roles of Metabolite-Activated GPCRs in Teleost Physiology and Aquaculture Development. Guan-Yuan Wei, et al. Metabolites. 2026 Jan;16(1). PMC12844162, F1

Pathways of metabolite action as nutrients, structural components, and signaling molecules. Metabolites derived from diet or gut microbiota—including succinate, lactate, basic amino acids, and aromatic amino acids—can serve not only as energy or structural substrates but also as ligands for GPCRs, thereby activating their corresponding receptors and potentially regulating multiple aquaculture-relevant physiological mechanisms including stress response, flow endurance, energy balance and metabolism, and immunomodulation

Text mining of the figure suggests these Homo sapiens genes: FZD4, NMUR1, LPAR3, LGR6, MRGPRX3, MRGPRX4, GPR151, OXER1, GPRC6A, MRGPRX1, VN1R17P, GPR166P, GRM1, GRM2, GRM3, GRM4, GRM5, GRM6, GRM7, GRM8, CASR, GABBR1, GABBR2, GPR156, GPR158, GPR179, GPRC5A, GPRC5B, GPRC5C, GPRC5D, ASIC5, SUCNR1, HCAR1, GCG, GLP1R, ZGLP1
